A compound

## Properties
  Sequence: Asp Cys Tyr Cys Arg Ile Pro Ala Cys Ile Ala Gly Glu Arg Arg Tyr Gly Thr Cys Ile Tyr Gln Gly Arg Leu Trp Ala Phe Cys Cys (Disulfide bridge: 2-30; 4-19; 9-29)
  Type: Peptide
  Organism: Homo sapiens

## Classification
  Bioactive peptides > Others > Microbicidal and cytotoxic peptide

Name of this compound: Defensin alpha-3
KEGG compound C16056

## Cross-references
  PubChem: 47205366
  ChEBI: 80278
  J-GLOBAL: J2.797.077J
